MNXR196464: 3-hydroxycyclohexanone dehydrogenase

Reaction: Dihydroresorcinol + a reduced two electron carrier = 3-hydroxycyclohexanone + Acceptor
Not balanced or not checked.
EC numbers: 1.1.99.26 (3-hydroxycyclohexanone dehydrogenase)

The same reaction in each source database:
- ModelSEED rxn17756 (3-hydroxycyclohexanone dehydrogenase; 3-HYDROXYCYCLOHEXANONE-DEHYDROGENASE-RXN.c; 3-hydroxycyclohexanone:acceptor 1-oxidoreductase): 3-Hydroxycyclohexanone + Acceptor = Dihydroresorcinol + Donor-H2
